Organism: Macaca fascicularis (Crab-eating macaque) (Cynomolgus monkey)

Member: Transketolase, gene TKT, UniProt Q60HC7, EC 2.2.1.1
  D-sedoheptulose 7-phosphate + D-glyceraldehyde 3-phosphate = aldehydo-D-ribose 5-phosphate + D-xylulose 5-phosphate [RHEA:10508]
  Cofactors: Mg(2+), Ca(2+), Mn(2+), Co(2+), thiamine diphosphate
  Evidence for the pathway: curator inference

Pathway: pentose phosphate pathway (carbohydrate degradation) in Macaca fascicularis (Crab-eating macaque) (Cynomolgus monkey).
